Organism: Salmonella gallinarum (strain 287/91 / NCTC 13346)

Member: 4-hydroxybenzoate octaprenyltransferase, gene ubiA (SG4077), UniProt B5R7T3, EC 2.5.1.39
  all-trans-octaprenyl diphosphate + 4-hydroxybenzoate = 4-hydroxy-3-(all-trans-octaprenyl)benzoate + diphosphate [RHEA:27782]
  Cofactors: Mg(2+)
  Location: Cell inner membrane; Multi-pass membrane protein
  Evidence for the pathway: by sequence model
Member: Chorismate pyruvate-lyase, gene ubiC (SG4076), UniProt B5R7T2, EC 4.1.3.40
  chorismate = 4-hydroxybenzoate + pyruvate [RHEA:16505]
  Location: Cytoplasm
  Function: Removes the pyruvyl group from chorismate, with concomitant aromatization of the ring, to provide 4-hydroxybenzoate (4HB) for the ubiquinone pathway.
  Evidence for the pathway: by sequence model
Member: Ubiquinone/menaquinone biosynthesis C-methyltransferase UbiE, gene ubiE (SG3481), UniProt B5RFM8, EC 2.1.1.163, 2.1.1.201
  a 2-demethylmenaquinol + S-adenosyl-L-methionine = a menaquinol + S-adenosyl-L-homocysteine + H(+) [RHEA:42640]
  a 2-methoxy-6-(all-trans-polyprenyl)benzene-1,4-diol + S-adenosyl-L-methionine = a 5-methoxy-2-methyl-3-(all-trans-polyprenyl)benzene-1,4-diol + S-adenosyl-L-homocysteine + H(+) [RHEA:28286]
  Function: Methyltransferase required for the conversion of demethylmenaquinol (DMKH2) to menaquinol (MKH2) and the conversion of 2-polyprenyl-6-methoxy-1,4-benzoquinol (DDMQH2) to 2-polyprenyl-3-methyl-6-methoxy-1,4-benzoquinol (DMQH2).
  Evidence for the pathway: by sequence model
Member: Ubiquinone biosynthesis O-methyltransferase, gene ubiG (SG2304), UniProt B5RCA1, EC 2.1.1.222, 2.1.1.64
  a 3-demethylubiquinol + S-adenosyl-L-methionine = a ubiquinol + S-adenosyl-L-homocysteine + H(+) [RHEA:44380]
  a 3-(all-trans-polyprenyl)benzene-1,2-diol + S-adenosyl-L-methionine = a 2-methoxy-6-(all-trans-polyprenyl)phenol + S-adenosyl-L-homocysteine + H(+) [RHEA:31411]
  Function: O-methyltransferase that catalyzes the 2 O-methylation steps in the ubiquinone biosynthetic pathway.
  Evidence for the pathway: by sequence model
Regulator: Probable protein kinase UbiB, gene ubiB (SG3479), UniProt B5RFM6, EC 2.7.-.-
  Location: Cell inner membrane; Multi-pass membrane protein
  Function: Is probably a protein kinase regulator of UbiI activity which is involved in aerobic coenzyme Q (ubiquinone) biosynthesis.

Pathway: ubiquinone biosynthesis (cofactor biosynthesis) in Salmonella gallinarum (strain 287/91 / NCTC 13346).
